Acetyl-CoA biosynthesis in Streptococcus equi subsp. zooepidemicus (strain MGCS10565)

Class: Metabolic intermediate biosynthesis

Sub-pathway: acetyl-CoA from acetate
Step 1 of 2: Acetate kinase, gene ackA (Sez_0124), UniProt B4U063, EC 2.7.2.1
  acetate + ATP = acetyl phosphate + ADP [RHEA:11352]
  Cofactors: Mg(2+), Mn(2+)
  Location: Cytoplasm
  Function: Catalyzes the formation of acetyl phosphate from acetate and ATP. Can also catalyze the reverse reaction.
  Evidence for the pathway: by sequence model
